Malonyl-CoA biosynthesis in Rhodopseudomonas palustris (strain BisA53)

Class: Lipid metabolism

Sub-pathway: malonyl-CoA from acetyl-CoA
Step 1 of 1: Acetyl-coenzyme A carboxylase carboxyl transferase subunit alpha, gene accA (RPE_0140), UniProt Q07VD3, EC 2.1.3.15
  N(6)-carboxybiotinyl-L-lysyl-[protein] + acetyl-CoA = N(6)-biotinyl-L-lysyl-[protein] + malonyl-CoA [RHEA:54728]
  Location: Cytoplasm
  Function: Component of the acetyl coenzyme A carboxylase (ACC) complex. First, biotin carboxylase catalyzes the carboxylation of biotin on its carrier protein (BCCP) and then the CO(2) group is transferred by the carboxyltransferase to acetyl-CoA to form malonyl-CoA.
  Evidence for the pathway: by sequence model
Step 1 of 1: Acetyl-coenzyme A carboxylase carboxyl transferase subunit beta, gene accD (RPE_0456), UniProt Q07UG9, EC 2.1.3.15
  N(6)-carboxybiotinyl-L-lysyl-[protein] + acetyl-CoA = N(6)-biotinyl-L-lysyl-[protein] + malonyl-CoA [RHEA:54728]
  Location: Cytoplasm
  Function: Component of the acetyl coenzyme A carboxylase (ACC) complex. Biotin carboxylase (BC) catalyzes the carboxylation of biotin on its carrier protein (BCCP) and then the CO(2) group is transferred by the transcarboxylase to acetyl-CoA to form malonyl-CoA.
  Evidence for the pathway: by sequence model
